Reaction: alpha-D-fructopyranose [side 1] = alpha-D-fructopyranose [side 2]
Mass and charge balanced. Transport between compartments.
Compounds:
- alpha-D-fructopyranose (MNXM40992; chebi:37719), C6H12O6, charge 0, SMILES OC[C@]1(O)OC[C@@H](O)[C@@H](O)[C@@H]1O

The same reaction in each source database:
- ModelSEED: Fructose(pyranose) [outside] = Fructose(pyranose) [inside]

Names: TRANS-RXNAVI-26433.ce.brachyexp.CPD-10725_CPD-10725

Source identifiers: ModelSEED rxn29392
MetaNetX MNXR178728
